4alpha-methyl ergosta-8,25(27)-dienol (cpd45865) in ModelSEED biochemistry

formula C29H48O, charge 0, mass 412.698; SMILES C=C(C)[C@@H](C)CC[C@@H](C)[C@H]1CC[C@H]2C3=C(CC[C@]12C)[C@@]1(C)CC[C@H](O)[C@@H](C)[C@@H]1CC3; InChIKey PXXNMGZTESSBFJ-UFMHMSNJSA-N

MetaCyc CPD-22101

Consumed in:
- NADP + 4alpha-methyl ergosta-8,25(27)-dienol <=> NADPH + H+ + 4alpha-methyl ergosta-8,14,25(27)-trienol (rxn57074)
- 3 O2 + 5 H+ + 6 FERROCYTOCHROME-B5 + 4alpha-methyl ergosta-8,25(27)-dienol <=> 4 H2O + 6 FERRICYTOCHROME-B5 + 4alpha-carboxy-ergosta-8,25(27)-dienol (rxn59735)